Nuclear Pore Complex (NPC) (Nuclear Pore Complex (NPC) [nuclear envelope])
Signalling relations curated in SPIKE. Organism: Homo sapiens.

Complex with members: NUP188, RAE1, NUP42, NUP214, NUP43, Nup107 complex , NUP205, RANBP2, TPR, POM121, NUP210, NUP98, SEH1L, AAAS, NUP88, NUP85, NUP93, NUP153, NUP155, NUP35, NUP50, Nup62 Complex